The Phage T7 Injectisome (T7 Injectisome) Family (TC 3.A.17)

Transporter Classification Database family. Class 3: Primary Active Transporters; subclass 3.A: P-P-bond-hydrolysis-driven transporters.

Bacteriophage such as T7 and λ inject their DNA into the E. coli cell using specific membrane proteins. For example, λ uses the LamB maltoporin of the sugar porin (SP) family (TC #1.B.3) and the mannose Enzyme II complex of the PTS mannose (Man) family (TC #4.A.6) to serve as receptor and allow transport across the outer and inner membranes of the Gram-negative bacterial envelope, respectively. The route of entry of T7 phage DNA is not known. However, considerable evidence has suggested that RNA polymerase and the type I restriction enzyme ATP hydrolysis via the HsdR helicase ATP-binding domain of EcoK1 can provide the energy for DNA translocation. EcoK1 specifies (1) DNA methyl transfer activity, endonuclease activity, and ATPase translocation activity. DNA translocation and cleavage are ATP dependent. One subunit of this oligomeric complex, HsdR, contributes to these activities. Mutations in the seven motifs characteristic of the DEAD-box family of proteins that comprise known or putative helicases severely impair the ATPase activity in vitro and DNA translocase activity in vivo. It is believed that these motifs are relevant to the coupling of ATP hydrolysis to DNA translocation. Other type I restriction/modification (R-M) systems can apparently promote translocation of DNA. They probably energize translocation by moving the DNA towards the bound enzyme in an ATP-dependent process.

Key enzymes or protein complexes involved in DNA replication, recombination, repair and transcription may all have the ability to energize DNA translocation. RNA polymerase can perform this function, translocating the entire T7 genome from its capsid into the bacterial cell. Thus, when T7 infects the cell, about 850 bp of the 40 kd genome are ejected from the phage particle into the host. Entry of the remaining DNA is probably coupled to transcription. RNA polymerase recognizes strong promoters in the first DNA segment. As RNA ploymerase transcribes the viral genome, it pulls the downstream DNA into the cell. The first gene to be transcribed, 0.3, the product of which inactivates any resident type I R-M system, protects unmodified DNA from restriction. Another early T7 gene encodes the T7 RNA polymerase which normally completes transfer of the genome from the phage head to the cell cytoplasm, again as a result of transcription. When transcription is blocked, (e.g., using rifampin), the normal translocation process is blocked. However the leading 850 bp contains a target restriction site for EcoKI, and this restriction enzyme can complete transfer of the entire genome. Thus, in the absence of transcription, entry of the T7 genome can be used to assay the translocation activity of EcoKI. EcoKI consists of three subunits: HsdR, HsdM and HsdS (R2M2S). HsdR is required for restriction and translocation. SM2 alone can catalyze modification. Translocation is believed to precede cleavage. It is therefore clear that several different enzyme complexes, all which apparently use nucleotide hydrolysis to energize translocation, can provide the same function of energizing DNA translocation. This is an unusual case of energization promiscuity.

A channel in the phage particle extends through the tail, the head-tail connector and the internal core. Phage proteins probably form an extensible channel across the cell envelope to achieve DNA transport. Two of the phage proteins ejected from the phage head may establish a molecular motor that ratchets the phage genome into the cell. Internal phage core proteins ejected from T7 that may form the channel for DNA transport into the cell include gp14 (21 kDa; 18 molecules per genome), gp15 (84 kDa; 12 molecules) and gp16 (144 kDa; 3 molecules) (Hu et al. 2013). After ejection, gp14 resides in the outer membrane while gp15 and gp16 reside in the inner membrane and cytoplasm. gp16 (1318 aas) possesses transglycosidase activity for peptidoglycan hydrolysis, and this activity is required for efficient infection. It also exhibits hydrophobic regions that might span the cytoplasmic membrane. Both gp15 and gp16 have been implicated in enzymatic translocation of T7 DNA, possibly as an initial molecular motor, but RNA polymerase may complete the job.

T7 DNA entry into the E. coli cell depends both on the pmf and ATP hydrolysis. However, both phage lambda and T5 DNA can enter energy poisoned cells, and they can enter liposomes.

The T7 pore is probably formed from three internal core proteins of the virus, gp14, gp15 and gp16. These proteins are ejected from the virion. They insert into the envelope, probably forming a channel across the cell envelope for uptake of the viral DNA (Molineux, 2001). A speculative model has been proposed suggesting that normally, only part of the phage genome enters the cytoplasm by phage ejection, and that the remainder enters due to transcription-coupled DNA translocation. A 'molecular ratchet' mechanism has been proposed (Molineux, 2001).

gp14 (196 aas) exhibits three peaks of hydrophobicity (residue positions 1-20, 70-90 and 155-175). Only the last of these is predicted to be a TMS using the WHAT program. gp15 (747 aas) has 0 or 1 peak of hydrophobicity and is largely hydrophilic. gp16 (1318 aas) has 5 or 6 putative TMSs, 2 (or possibly 3) at about residue positions 350-420, and three more in the region of positions 1100-1250.

Homologues of gp14, gp15 and gp16 are found in other phage such as Yersinia phage phiA1122 and phiYe03-12, E. coli phage T3, and Pseudomonas phage gh-1.

Many tailed bacteriophages assemble ejection proteins and a portal-tail complex at a unique vertex of the capsid. The ejection proteins form a transenvelope channel extending the portal-tail channel for the delivery of genomic DNA in cell infection. Chen et al. 2021 reported the structure of the mature bacteriophage T7, including the ejection proteins, as well as the structures of the full and empty T7 particles in complex with their cell receptor lipopolysaccharide. The near-atomic-resolution reconstruction showed that the ejection proteins in the mature T7 assemble into a core, which comprises a fourfold gene product 16 (gp16) ring, an eightfold gp15 ring, and a putative eightfold gp14 ring. The gp15 and gp16 are mainly composed of helix bundles, and gp16, with two 3 TMS bundles at residues 310 - 420 and 1130 - 1270, respectively, harbors a lytic transglycosylase domain for degrading the bacterial peptidoglycan layer. When interacting with the lipopolysaccharide, the T7 tail nozzle opens. Six copies of gp14 anchor to the tail nozzle, extending the nozzle across the lipopolysaccharide lipid bilayer. The structures of gp15 and gp16 in the mature T7 suggest that they should undergo remarkable conformational changes to form the transenvelope channel. Hydrophobic α-helices were observed in gp16 but not in gp15, suggesting that gp15 forms the channel in the hydrophilic periplasm and gp16 forms the channel in the cytoplasmic membrane (Chen et al. 2021).

The reaction catalyzed by the phage DNA translocase is:

DNA (out) + nucleotide triphosphate(s) (NTP) (in) → DNA (in) + [RNA (in) + P2 (in)] or [NDP (in) + Pi (in)]